# Rv1176c regulon

Organism: Mycobacterium tuberculosis H37Rv
Source: Abasy Atlas

Activated targets (1):
- Rv1176c, hypothetical protein: weak evidence

Targets with no stated sign (1):
- fdxC, ferredoxin FdxC: weak evidence

Regulator gene: hypothetical protein
